Reaction: NADH + H+ + O2 + trans-Cinnamate <-> NAD+ + cis-3-(3-Carboxyethenyl)-3,5-cyclohexadiene-1,2-diol (SABIO-RK)